Reaction: Putrescine + Homospermidine <-> Putrescine + Homospermidine (SABIO-RK)

Homo sapiens: deoxyhypusine synthase (EC 2.5.1.46), DHPS (P49366). Source: Reversal of the deoxyhypusine synthesis reaction. Generation of spermidine or homospermidine from deoxyhypusine by deoxyhypusine synthase (PMID 12788913).
  - Homospermidine + Putrescine => Putrescine + Homospermidine; pH 9.5, 37 °C; Km(Homospermidine) 1.93e-05 ± 2.7e-06 M, concentration(unknown compound) 0.02 mg/ml, concentration(Homospermidine) 0 to 0.0002 M, concentration(Putrescine) 0.0002 M, Vmax/Km(Homospermidine) 1790 s^-1 g^-1, Vmax 0.0345 ± 0.00192 M s^-1 g^-1
Senecio vernalis: homospermidine synthase (spermidine-specific) (EC 2.5.1.45).
  - Homospermidine + Putrescine => Homospermidine + Putrescine; recombinant; pH 9.25, 30 °C; concentration(Putrescine) 0.001 M, Km(Homospermidine) 0.000148 ± 6.6e-05 M
Senecio vernalis: homospermidine synthase (spermidine-specific) (EC 2.5.1.45), HSS1 (Q9SC13), P60038. Source: Molecular evolution by change of function. Alkaloid-specific homospermidine synthase retained all properties of deoxyhypusine synthase except binding the eIF5A precursor protein (PMID 12562768).
  - Putrescine + Homospermidine => Putrescine + Homospermidine; recombinant; pH 9.25, 30 °C; Km(Homospermidine) 6.3e-05 ± 3.2e-05 M, concentration(Putrescine) 0.0004 M
  - Homospermidine + Putrescine => Putrescine + Homospermidine; recombinant; pH 9.25, 30 °C; concentration(Putrescine) 4e-05 M, Km(Homospermidine) 7e-06 ± 6e-07 M
Senecio vernalis: deoxyhypusine synthase (EC 2.5.1.46), DHS1 (Q9SC14). Source: Molecular evolution by change of function. Alkaloid-specific homospermidine synthase retained all properties of deoxyhypusine synthase except binding the eIF5A precursor protein (PMID 12562768).
  - Putrescine + Homospermidine => Putrescine + Homospermidine; recombinant; pH 9.25, 30 °C; concentration(Putrescine) 4e-05 M, Km(Homospermidine) 7e-06 ± 2.4e-06 M
  - Homospermidine + Putrescine => Homospermidine + Putrescine; recombinant; pH 9.25, 30 °C; concentration(Putrescine) 0.0004 M, Km(Homospermidine) 3.7e-05 ± 6e-06 M
  - Homospermidine + Putrescine => Putrescine + Homospermidine; recombinant; pH 9.25, 30 °C; Km(Homospermidine) 5.4e-05 ± 1.2e-05 M, concentration(Putrescine) 0.001 M